(2E,6E)-8-(4-hydroxy-6-methoxy-7-methyl-3-oxo-1,3-dihydro-2-benzofuran-5-yl)-2,6-dimethylocta-2,6-dienoyl-CoA + acetyl-CoA = (4E,8E)-10-(4-hydroxy-6-methoxy-7-methyl-3-oxo-1,3-dihydro-2-benzofuran-5-yl)-3-oxo-4,8-dimethyldeca-4,8-dienoyl-CoA + CoA
Rhea reaction RHEA:67224

Left side:
- (2E,6E)-8-(4-hydroxy-6-methoxy-7-methyl-3-oxo-1,3-dihydro-2-benzofuran-5-yl)-2,6-dimethylocta-2,6-dienoyl-CoA [4-[2,6-dimethyl-(2E,6E)-octadienoyl-CoA]-5-O-methyl-3-hydroxy-6-methyl-phthalide(4−)]: CHEBI:167865; formula C41H54N7O21P3S, charge -4; SMILES COc1c(C)c2c(c(O)c1C/C=C(\C)CC/C=C(\C)C(=O)SCCNC(=O)CCNC(=O)[C@H](O)C(C)(C)COP(=O)([O-])OP(=O)([O-])OC[C@H]1O[C@@H](n3cnc4c(N)ncnc43)[C@H](O)[C@@H]1OP(=O)([O-])[O-])C(=O)OC2
- acetyl-CoA [acetyl-CoA(4−)]: CHEBI:57288; formula C23H34N7O17P3S, charge -4; SMILES CC(=O)SCCNC(=O)CCNC(=O)[C@H](O)C(C)(C)COP(=O)([O-])OP(=O)([O-])OC[C@H]1O[C@@H](n2cnc3c(N)ncnc32)[C@H](O)[C@@H]1OP(=O)([O-])[O-]
Right side:
- (4E,8E)-10-(4-hydroxy-6-methoxy-7-methyl-3-oxo-1,3-dihydro-2-benzofuran-5-yl)-3-oxo-4,8-dimethyldeca-4,8-dienoyl-CoA [4-(3-oxofarnesoyl-CoA)-5-O-methyl-3-hydroxy-6-methyl-phthalide(4−)]: CHEBI:167864; formula C43H56N7O22P3S, charge -4; SMILES COc1c(C)c2c(c(O)c1C/C=C(\C)CC/C=C(\C)C(=O)CC(=O)SCCNC(=O)CCNC(=O)[C@H](O)C(C)(C)COP(=O)([O-])OP(=O)([O-])OC[C@H]1O[C@@H](n3cnc4c(N)ncnc43)[C@H](O)[C@@H]1OP(=O)([O-])[O-])C(=O)OC2
- CoA [coenzyme A(4−)]: CHEBI:57287; formula C21H32N7O16P3S, charge -4; SMILES CC(C)(COP(=O)([O-])OP(=O)([O-])OC[C@H]1O[C@@H](n2cnc3c(N)ncnc32)[C@H](O)[C@@H]1OP(=O)([O-])[O-])[C@@H](O)C(=O)NCCC(=O)NCCS
Reaction SMILES (left to right): COC1=C(C/C=C(\C)CC/C=C(\C)C(=O)SCCNC(=O)CCNC(=O)[C@H](O)C(C)(C)COP(=O)([O-])OP(=O)([O-])OC[C@H]2O[C@@H](N3C=NC4=C3N=CN=C4N)[C@H](O)[C@@H]2OP(=O)([O-])[O-])C(O)=C2C(=O)OCC2=C1C.CC(=O)SCCNC(=O)CCNC(=O)[C@H](O)C(C)(C)COP(=O)([O-])OP(=O)([O-])OC[C@H]1O[C@@H](N2C=NC3=C2N=CN=C3N)[C@H](O)[C@@H]1OP(=O)([O-])[O-]>>COC1=C(C/C=C(\C)CC/C=C(\C)C(=O)CC(=O)SCCNC(=O)CCNC(=O)[C@H](O)C(C)(C)COP(=O)([O-])OP(=O)([O-])OC[C@H]2O[C@@H](N3C=NC4=C3N=CN=C4N)[C@H](O)[C@@H]2OP(=O)([O-])[O-])C(O)=C2C(=O)OCC2=C1C.CC(C)(COP(=O)([O-])OP(=O)([O-])OC[C@H]1O[C@@H](N2C=NC3=C2N=CN=C3N)[C@H](O)[C@@H]1OP(=O)([O-])[O-])[C@@H](O)C(=O)NCCC(=O)NCCS
Status: approved, chemically balanced.
Gene Ontology function: GO:0003988 acetyl-CoA C-acyltransferase activity
Specific form of: an acyl-CoA + acetyl-CoA = a 3-oxoacyl-CoA + CoA (RHEA:21564)

Literature: PMID:31209052
